yoaS to yoaV operon
Bacillus subtilis 168, SubtiWiki

Genes in order:
1. yoaS (BSU_18730): unknown
2. yozG (BSU_18740): unknown
3. yoaT (BSU_18750): unknown
4. yoaV (BSU_18770): putative cysteine and O-acetyl serine efflux permease
